salicylate decarboxylase
Rhea reaction RHEA:30703

Enzyme classification: EC 4.1.1.91, salicylate decarboxylase
Equation: salicylate + H(+) = phenol + CO2
Left side:
- salicylate: CHEBI:30762; formula C7H5O3, charge -1; SMILES O=C([O-])c1ccccc1O
- H(+) [hydron]: CHEBI:15378; formula H, charge 1; SMILES [H+]
Right side:
- phenol: CHEBI:15882; formula C6H6O, charge 0; SMILES Oc1ccccc1
- CO2 [carbon dioxide]: CHEBI:16526; formula CO2, charge 0; SMILES O=C=O
Reaction SMILES (left to right): O=C([O-])C1=C(O)C=CC=C1.[H+]>>OC1=CC=CC=C1.O=C=O
Status: approved, chemically balanced.
Cross-references: MetaCyc RXN-11736; KEGG R09539

Enzymes curated in Swiss-Prot (1 proteins, 1 organisms):
- Cutaneotrichosporon moniliiforme (Yeast) (Trichosporon moniliiforme): sdc, Salicylate decarboxylase (P0CT50; experimental; PMID:20188702)

Literature: PMID:20188702
